Left side:
- 5alpha-cholesta-7,24-dien-3beta-ol [5α-cholesta-7,24-dien-3β-ol]: CHEBI:16290; formula C27H44O, charge 0; SMILES CC(C)=CCC[C@@H](C)[C@H]1CC[C@H]2C3=CC[C@H]4C[C@@H](O)CC[C@]4(C)[C@H]3CC[C@]12C
- NADPH [NADPH(4−)]: CHEBI:57783; formula C21H26N7O17P3, charge -4; SMILES NC(=O)C1=CN([C@@H]2O[C@H](COP(=O)([O-])OP(=O)([O-])OC[C@H]3O[C@@H](n4cnc5c(N)ncnc54)[C@H](OP(=O)([O-])[O-])[C@@H]3O)[C@@H](O)[C@H]2O)C=CC1
- O2 [dioxygen]: CHEBI:15379; formula O2, charge 0; SMILES O=O
- H(+) [hydron]: CHEBI:15378; formula H, charge 1; SMILES [H+]
Right side:
- 7-dehydrodesmosterol: CHEBI:27910; formula C27H42O, charge 0; SMILES CC(C)=CCC[C@@H](C)[C@H]1CC[C@H]2C3=CC=C4C[C@@H](O)CC[C@]4(C)[C@H]3CC[C@]12C
- NADP(+) [NADP(3−)]: CHEBI:58349; formula C21H25N7O17P3, charge -3; SMILES NC(=O)c1ccc[n+]([C@@H]2O[C@H](COP(=O)([O-])OP(=O)([O-])OC[C@H]3O[C@@H](n4cnc5c(N)ncnc54)[C@H](OP(=O)([O-])[O-])[C@@H]3O)[C@@H](O)[C@H]2O)c1
- 2 x H2O [water]: CHEBI:15377; formula H2O, charge 0; SMILES O
Reaction SMILES (left to right): [H][C@@]12C/C=C3\[C@]([H])(CC[C@@]4(C)[C@@]3([H])CC[C@]4([H])[C@H](C)CCC=C(C)C)[C@@]1(C)CC[C@H](O)C2.NC(=O)C1=CN([C@@H]2O[C@H](COP(=O)([O-])OP(=O)([O-])OC[C@H]3O[C@@H](N4C=NC5=C4N=CN=C5N)[C@H](OP(=O)([O-])[O-])[C@@H]3O)[C@@H](O)[C@H]2O)C=CC1.O=O.[H+]>>[H][C@@]12CC[C@]([H])([C@H](C)CCC=C(C)C)[C@@]1(C)CC[C@@]1([H])/C2=C\C=C2\C[C@@H](O)CC[C@@]21C.NC(=O)C1=CC=C[N+]([C@@H]2O[C@H](COP(=O)([O-])OP(=O)([O-])OC[C@H]3O[C@@H](N4C=NC5=C4N=CN=C5N)[C@H](OP(=O)([O-])[O-])[C@@H]3O)[C@@H](O)[C@H]2O)=C1.[H]O[H].[H]O[H]
Status: approved, chemically balanced.

Literature: PMID:21741494, PMID:23583456

These participants make up RHEA:34003: 5alpha-cholesta-7,24-dien-3beta-ol + NADPH + O2 + H(+) = 7-dehydrodesmosterol + NADP(+) + 2 H2O
Cross-references: Reactome R-HSA-195664.4
